Reaction: (S,S)-butane-2,3-diol:NAD+ oxidoreductase
KEGG reaction R02344

Equation:
(S,S)-Butane-2,3-diol + NAD+ <=> Acetoin + NADH + H+

Compounds:
  NAD+ (C00003, C21H28N7O14P2)
  NADH (C00004, C21H29N7O14P2)
  H+ (C00080, H)
  Acetoin (C00466, C4H8O2)
  (S,S)-Butane-2,3-diol (C03046, C4H10O2)

Substrate-product pairs:
  NAD+ / NADH (RC00001)
  Acetoin / (S,S)-Butane-2,3-diol (RC00525)
